Target: HOXC5
Organism: Homo sapiens
Identifier: Q00444
Protein name: Homeobox protein Hox-C5

Regulation collected from pathway and interaction resources:
1. Binding partners, no direction known: POLR2G [HuRI, IntAct; PMID 32296183]

Intercellular roles and location: intracellular